Pathway figure: Mechanisms underlying vernodalin-induced cytotoxicity in breast cancer cells
Paper: Forkhead Box Transcription Factor (FOXO3a) mediates the cytotoxic effect of vernodalin in vitro and inhibits the breast tumor growth in vivo. Suresh Kumar Ananda Sadagopan, et al. J Exp Clin Cancer Res. 2015;34:147. PMC4672543, F8
Text mining of the figure suggests these Homo sapiens genes: CCNE1, GSK3B, CCND1, PIK3R3, PIK3CG, GSK3A, AKT3, PIK3R5, BCL2L11, PIK3CD, BAX, CDKN1A, CCNE2, FOXO3, AKT2, AKT1, PIK3R4, PIK3R6, PIK3CA, PIK3CB

Caption: Schematic representation of mechanisms underlying vernodalin-induced cytotoxicity in breast cancer cells. Vernodalin treatment inhibits the activation of PI3K/Akt pathway, which enhances accumulation of nuclear FOXO3a in MCF-7 and MDA-MB231 cells. Nuclear FOXO3a promotes the transcription and expression of Bim, which could activate Bax and causes cell death or apoptosis. On the other hand, FOXO3a upregulates p21Cip1/waf1, p27Kip1, downregulates cyclin D1 and cyclin E leading to cell cycle arrest
